phenylacetate degradation I (aerobic) (MetaCyc pathway; reactions matched in BKMS-react)

- medium-chain acyl-CoA ligase (EC 6.2.1.2) [Homo sapiens ACSM2A, ACSM2B, ACSF2, ACSL3, ACSL6, ACSM1, ACSM3, ACSM4, ACSM5, ACSM6; Mus musculus Acsf2, Acsl3, Acsl6, Acsm1, Acsm2, Acsm3, Acsm4, Acsm5; Arabidopsis thaliana AAE11, AAE7]; 4-hydroxybenzoate-CoA ligase (EC 6.2.1.27) [Arabidopsis thaliana 4CLL6]; phenylacetate-CoA ligase (EC 6.2.1.30) [Escherichia coli K-12 paaK]: ATP + phenylacetate + CoA = AMP + diphosphate + phenylacetyl-CoA
   note: natural substrates
   ids: KEGG R02539; MetaCyc RXN-10819; SABIO-RK 2458; BRENDA BR48383
- acetyl-CoA C-acyltransferase (EC 2.3.1.16) [Homo sapiens HADHB, SCP2, ACAA1, ACAA2; Mus musculus Hadhb, Scp2, Acaa1a, Acaa1b, Acaa2; Saccharomyces cerevisiae S288C POT1; Escherichia coli K-12 fadA, fadI; Arabidopsis thaliana KAT1, PED1, KAT5; Bacillus subtilis subsp. subtilis str. 168 fadA]; 3-oxoadipyl-CoA thiolase (EC 2.3.1.174) [Escherichia coli K-12 paaJ]: succinyl-CoA + acetyl-CoA = CoA + 3-oxoadipyl-CoA
   note: natural substrates
   ids: KEGG R00829; MetaCyc RXN-3641; SABIO-RK 1170; BRENDA BR48623
- acetyl-CoA C-acyltransferase (EC 2.3.1.16) [Homo sapiens HADHB, SCP2, ACAA1, ACAA2; Mus musculus Hadhb, Scp2, Acaa1a, Acaa1b, Acaa2; Saccharomyces cerevisiae S288C POT1; Escherichia coli K-12 fadA, fadI; Arabidopsis thaliana KAT1, PED1, KAT5; Bacillus subtilis subsp. subtilis str. 168 fadA]; 3-oxo-5,6-didehydrosuberyl-CoA thiolase (EC 2.3.1.223) [Escherichia coli K-12 paaJ]: 2,3-didehydroadipoyl-CoA + acetyl-CoA = CoA + 3-oxo-5,6-didehydrosuberoyl-CoA
   note: natural substrates
   ids: MetaCyc RXN0-6512; BRENDA BR50536
- enoyl-CoA hydratase (EC 4.2.1.17) [Homo sapiens HADHA, ECHS1, EHHADH; Mus musculus Hadha, Echs1, Ehhadh; Escherichia coli K-12 fadB, fadJ, paaF; Arabidopsis thaliana AIM1, ECHIA, At4g16800, MFP2; Bacillus subtilis subsp. subtilis str. 168 fadB]: 5-Carboxy-2-pentenoyl-CoA + H2O <=> (3S)-3-Hydroxyadipyl-CoA
   note: natural substrates
   ids: KEGG R06942; MetaCyc RXN-2425; BRENDA BS417838
- phenylacetyl-CoA 1,2-epoxidase (EC 1.14.13.149) [Escherichia coli K-12 paaA]: phenylacetyl-CoA + NADPH + H+ + O2 = 2-(1,2-epoxy-1,2-dihydrophenyl)acetyl-CoA + NADP+ + H2O
   note: natural substrates
   ids: MetaCyc RXN0-2042; BRENDA BR49984
- 3-hydroxybutyryl-CoA dehydrogenase (EC 1.1.1.157) [Bacillus subtilis subsp. subtilis str. 168 mmgB]; 3-hydroxyacyl-CoA dehydrogenase (EC 1.1.1.35) [Homo sapiens EHHADH, HSD17B10, HADH; Mus musculus Ehhadh, Hsd17b10, Hadh; Escherichia coli K-12 fadB, fadJ; Arabidopsis thaliana AIM1, MFP2; Bacillus subtilis subsp. subtilis str. 168 fadN]: (3S)-3-hydroxyadipyl-CoA + NAD+ = 3-oxoadipyl-CoA + NADH + H+
   note: natural substrates
   ids: KEGG R06941; MetaCyc RXN0-2044; BRENDA BS417822
- 2-(1,2-epoxy-1,2-dihydrophenyl)acetyl-CoA isomerase (EC 5.3.3.18) [Escherichia coli K-12 paaG]: 2-(1,2-epoxy-1,2-dihydrophenyl)acetyl-CoA = 2-oxepin-2(3H)-ylideneacetyl-CoA
   note: natural substrates
   ids: MetaCyc RXN0-6510; BRENDA BR50000
- oxepin-CoA hydrolase (EC 3.3.2.12) [Escherichia coli K-12 paaZ]: 2-oxepin-2(3H)-ylideneacetyl-CoA + H2O = 3-oxo-5,6-dehydrosuberyl-CoA semialdehyde
   note: natural substrates
   ids: MetaCyc RXNMETA-12671; BRENDA BR49842,BS417449
- 3-oxo-5,6-dehydrosuberyl-CoA semialdehyde dehydrogenase (EC 1.2.1.91) [Escherichia coli K-12 paaZ]: 3-oxo-5,6-dehydrosuberyl-CoA semialdehyde + NADP+ + H2O = 3-oxo-5,6-dehydrosuberyl-CoA + NADPH + H+
   note: natural substrates
   ids: MetaCyc RXNMETA-12672; BRENDA BR49826
Gene names in square brackets are Swiss-Prot proteins with that EC number.